resveratrol degradation

Organisms with evidence: Mycosarcoma maydis
Source: MetaCyc

Reactions in order:
1. trans-resveratrol + oxygen => 3,4-dihydroxybenzaldehyde + 4-hydroxybenzaldehyde (EC 1.13.11.-; RXN-11899)
   enzyme: resveratrol cleavage oxygenase, gene not recorded
   enzyme: resveratrol cleavage oxygenase [Ustilago maydis], encoded by Rco1

Genes (1): Rco1

Identifier: PWY-6667
Synonyms: stilbene degradation in fungi
Pathway class: Phenylpropanoid Derivative Degradation
Expected taxonomic range: Opisthokonta
